An enzyme

Reaction:
- ssDNA + n NTP = ssDNA/pppN(pN)n-1 hybrid + (n-1) diphosphate

Substrates:
- ssDNA; NTP

Products:
- ssDNA/pppN(pN)n-1 hybrid; (n-1) diphosphate

Name of this enzyme: DNA primase DnaG
EC 2.7.7.101
Class: Transferases > Transferring phosphorus-containing groups > Nucleotidyltransferases
Systematic name: nucleotide 5'-triphosphate:single-stranded DNA nucleotidyltransferase (DNA-RNA hybrid synthesizing)
Also called: DnaG

Comment:
- The enzyme catalyses the synthesis of short RNA sequences that are used as primers for EC 2.7.7.7, DNA-directed DNA polymerase. It is found in bacteria and archaea. The latter also have a second primase system (EC 2.7.7.102, DNA primase AEP).

Orthologs:
- DNA primase (dnaG, K02316): E. coli dnaG

History:
- EC 2.7.7.101 created 2018

References:
- Rowen L and Kornberg A. Primase, the dnaG protein of Escherichia coli. An enzyme which starts DNA chains. J Biol Chem 253:758-64 (1978) PMID:340457
- Ilyina TV et al. Organization and evolution of bacterial and bacteriophage primase-helicase systems. J Mol Evol 34:351-7 (1992) PMID:1569588
- Frick DN and Richardson CC. DNA primases. Annu Rev Biochem 70:39-80 (2001) PMID:11395402
- Zuo Z et al. Characterization of a functional DnaG-type primase in archaea: implications for a dual-primase system. J Mol Biol 397:664-76 (2010) PMID:20122937
